Regulator: entacapone
Type: chemical
Organism: Homo sapiens
Identifier: CHEBI:4798

Targets:
1. entacapone (chemical) down-regulates the activity of COMT by chemical inhibition. PMID 9681662, PMID 7703232